A compound

## Properties
* Formula: C7H6NOR

## Reactions
* this compound + H2O <=> Carboxylate + Aniline (R01862, EC 3.5.1.13)

Name of this compound: Anilide
KEGG compound C01402

## Comment
* Generic compound in reaction hierarchy

## Cross-references
* PubChem: 4591
